Pathway figure: Target-Pathway network for HQ-BS anti-IBD
Paper: Herbal pair Huangqin-Baishao: mechanisms underlying inflammatory bowel disease by combined system pharmacology and cell experiment approach. Xiaoqi Huang, et al. BMC Complement Med Ther. 2020;20:292. PMC7523401, Fig. 8
Candidate Homo sapiens genes, from OCR of the figure and alias matching: TP53, VEGFA, CCL2, ICAM1, JAK2, CCND1, IL18, MMP9, EGFR, CASP9, SELE, PRKCA, CXCL10, STAT3, FN1, FOS, IGF1, IL10, MTOR, CASP3, PTGS2, VCAM1, IL17A, CXCL8, IL13, JUN, NOS3, STAT1, HMOX1, IFNG, AR, AKT1, INSR, TGFB1, HSP90AA1, TLR2, CDH1, IL1B, PPARG, TLR4, TNF, IL6, RELA, ESR1, ADCY7

Caption: Target-Pathway network for HQ-BS anti-IBD. The pink and blue nodes represent the pathway and targets, respectively, and the edges represent the interactions among them
